One subsystem of iNF517, a genome-scale metabolic model of Lactococcus lactis subsp. cremoris MG1363: 2 reactions and 1 gene.

- 2-Oxoglutarate + L-Isoleucine <-> (S)-3-Methyl-2-oxopentanoate + L-Glutamate in the cytosol. Isoleucine transaminase (EC 2.6.1.42), encoded by LLMG_RS05980.
- 2-Oxoglutarate + L-Valine <-> 3-Methyl-2-oxobutanoate + L-Glutamate in the cytosol. Valine transaminase (EC 2.6.1.42, 2.6.1.6), encoded by LLMG_RS05980.

Subsystem: Valine leucine and isoleucine metabolism